Source: MetaCyc pathway diagram

Processes:
1. (2E,6E)-farnesyl diphosphate => (-)-β-caryophyllene + diphosphate
   catalysed by: δ-selinene synthase; (E)-beta-caryophyllene/beta-elemene synthase; (E)-beta-caryophyllene synthase; alpha-humulene synthase; beta-caryophyllene synthase; caryophyllene synthase / α-humulene synthase; Bcp; (-)-β-caryophyllene synthase
2. (2E,6E)-farnesyl diphosphate => α-longipinene + diphosphate
   catalysed by: γ-humulene synthase; longifolene synthase
3. (2E,6E)-farnesyl diphosphate => diphosphate + γ-humulene
   catalysed by: γ-humulene synthase
4. (2E,6E)-farnesyl diphosphate => (+)-δ-selinene + diphosphate
   catalysed by: Dss; δ-selinene synthase
5. (2E,6E)-farnesyl diphosphate => diphosphate + (E)-α-bisabolene
   catalysed by: γ-humulene synthase; (E)-α-bisabolene synthase
6. (2E,6E)-farnesyl diphosphate => longifolene + diphosphate
   catalysed by: longifolene synthase; γ-humulene synthase

Pathway name: oleoresin sesquiterpene volatiles biosynthesis

Identifier: PWY-5425
